Dok4 (MGI:MGI:2148865)
Organism: Mus musculus
Type: Gene Ontology causal activity model

Annotated activities:
- Dok4 acts causally upstream of or within cell surface receptor protein tyrosine kinase signaling pathway [physical interaction: PMID 11470823]
- Dok4 acts causally upstream of or within positive regulation of MAPK cascade [direct assay: PMID 11470823]
- Dok4 acts causally upstream of or within nervous system development [direct assay: PMID 11470823]
- Dok4 has protein binding; input Ret [physical interaction: PMID 11470823]